MNXR144549: TECA3S45

Reaction: UDP-N-acetyl-alpha-D-mannosamine + UDP-N-acetyl-alpha-D-glucosamine + 45 UDP-alpha-D-glucose + 45 CDP-glycerol + H2O = 46 UDP + 45 CMP + UMP + gtca3-45_BS
Not balanced or not checked.
Compounds:
- UDP-N-acetyl-alpha-D-mannosamine (MNXM1101258; chebi:68623), C17H25N3O17P2, charge -2, SMILES CC(=O)N[C@@H]1[C@@H](OP(=O)([O-])OP(=O)([O-])OC[C@H]2O[C@@H](N3C=CC(=O)NC3=O)[C@H](O)[C@@H]2O)O[C@H](CO)[C@@H](O)[C@@H]1O
- UDP-N-acetyl-alpha-D-glucosamine (MNXM1104529; chebi:57705), C17H25N3O17P2, charge -2, SMILES CC(=O)N[C@H]1[C@@H](OP(=O)([O-])OP(=O)([O-])OC[C@H]2O[C@@H](N3C=CC(=O)NC3=O)[C@H](O)[C@@H]2O)O[C@H](CO)[C@@H](O)[C@@H]1O
- UDP-alpha-D-glucose (MNXM1364019; chebi:58885), C15H22N2O17P2, charge -2, SMILES O=C1C=CN([C@@H]2O[C@H](COP(=O)([O-])OP(=O)([O-])O[C@H]3O[C@H](CO)[C@@H](O)[C@H](O)[C@H]3O)[C@@H](O)[C@H]2O)C(=O)N1
- CDP-glycerol (MNXM740148; chebi:58311), C12H19N3O13P2, charge -2, SMILES NC1=NC(=O)N([C@@H]2O[C@H](COP(=O)([O-])OP(=O)([O-])OC[C@H](O)CO)[C@@H](O)[C@H]2O)C=C1
- H2O (WATER; mnx:WATER), H2O, charge 0, SMILES [H]O[H]
- UDP (MNXM1102128; chebi:58223), C9H11N2O12P2, charge -3, SMILES O=C1C=CN([C@@H]2O[C@H](COP(=O)([O-])OP(=O)([O-])[O-])[C@@H](O)[C@H]2O)C(=O)N1
- CMP (MNXM1103302; chebi:60377), C9H12N3O8P, charge -2, SMILES NC1=NC(=O)N([C@@H]2O[C@H](COP(=O)([O-])[O-])[C@@H](O)[C@H]2O)C=C1
- UMP (MNXM1104823; chebi:57865), C9H11N2O9P, charge -2, SMILES O=C1C=CN([C@@H]2O[C@H](COP(=O)([O-])[O-])[C@@H](O)[C@H]2O)C(=O)N1
- gtca3-45_BS (MNXM18275; seedM:cpd11444)

The same reaction in each source database:
- ModelSEED rxn05261 (TECA3S45; glycerol teichoic acid (n=45), unlinked, glucose substituted): H2O + 45 UDP-glucose + UDP-N-acetylglucosamine + 45 CDPglycerol + UDP-N-acetyl-D-mannosamine = 46 UDP + 45 CMP + 46 H+ + UMP + gtca3-45_BS
